Relations of Homo sapiens citrate(3-) in HumanCyc, through Pathway Commons
The pairs below are inferred automatically from reactions and complexes. Any citations are for those, not for the pair itself.

citrate(3-) is used to produce D-threo-isocitrate(3-) [PMID 1052766, 1946331, 34354088].